References for The Integrin (Integrin) Family (TC 8.A.54)
=========================================================

Aoun, L., A. Farutin, N. Garcia-Seyda, P. Nègre, M.S. Rizvi, S. Tlili, S. Song, X. Luo, M. Biarnes-Pelicot, R. Galland, J.B. Sibarita, A. Michelot, C. Hivroz, S. Rafai, M.P. Valignat, C. Misbah, and O. Theodoly. (2020). Amoeboid Swimming Is Propelled by Molecular Paddling in Lymphocytes. Biophys. J. 119: 1157-1177.
Dransart, E., A. Di Cicco, A. El Marjou, D. Lévy, S. Johansson, L. Johannes, and M. Shafaq-Zadah. (2022). Solubilization and Purification of αβ Integrin from Rat Liver for Reconstitution into Nanodiscs. Methods Mol Biol 2507: 1-18.
Eckes, B., M.C. Zweers, Z.G. Zhang, R. Hallinger, C. Mauch, M. Aumailley, and T. Krieg. (2006). Mechanical tension and integrin alpha 2 beta 1 regulate fibroblast functions. J Investig Dermatol Symp Proc 11: 66-72.
Elias, B.C., S. Mathew, M.B. Srichai, R. Palamuttam, N. Bulus, G. Mernaugh, A.B. Singh, C.R. Sanders, R.C. Harris, A. Pozzi, and R. Zent. (2014). The integrin β1 subunit regulates paracellular permeability of kidney proximal tubule cells. J. Biol. Chem. 289: 8532-8544.
Gullberg, D.E. and E. Lundgren-Akerlund. (2002). Collagen-binding I domain integrins--what do they do? Prog Histochem Cytochem 37: 3-54.
Häussinger, D. and C. Kordes. (2017). Mechanisms of Tauroursodeoxycholate-Mediated Hepatoprotection. Dig Dis 35: 224-231.
Klinovska, K., N. Sebkova, and K. Dvorakova-Hortova. (2014). Sperm-egg fusion: a molecular enigma of mammalian reproduction. Int J Mol Sci 15: 10652-10668.
Kommareddi, P.K., T.S. Nair, Y. Raphael, S.A. Telian, A.H. Kim, H.A. Arts, H.K. El-Kashlan, and T.E. Carey. (2007). Cochlin isoforms and their interaction with CTL2 (SLC44A2) in the inner ear. J Assoc Res Otolaryngol 8: 435-446.
Lopez-Escamez, J.A., A. Batuecas-Caletrio, and A. Bisdorff. (2018). Towards personalized medicine in Ménière''s disease. F1000Res 7:.
Madrazo, E., A.C. Conde, and J. Redondo-Muñoz. (2017). Inside the Cell: Integrins as New Governors of Nuclear Alterations? Cancers (Basel) 9:.
Mana, G., D. Valdembri, and G. Serini. (2020). Conformationally active integrin endocytosis and traffic: why, where, when and how? Biochem Soc Trans 48: 83-93.
McClure, M.J., A.N. Ramey, M. Rashid, B.D. Boyan, and Z. Schwartz. (2019). Integrin-α7 signaling regulates connexin 43, M-cadherin, and myoblast fusion. Am. J. Physiol. Cell Physiol. 316: C876-C887.
Pawar, S.C., S. Dougherty, M.E. Pennington, M.C. Demetriou, B.D. Stea, R.T. Dorr, and A.E. Cress. (2007). alpha6 integrin cleavage: sensitizing human prostate cancer to ionizing radiation. Int J Radiat Biol 83: 761-767.
Perrin, J., M. Le Coadic, A. Vernay, M. Dias, N. Gopaldass, H. Ouertatani-Sakouhi, and P. Cosson. (2015). TM9 family proteins control surface targeting of glycine-rich transmembrane domains. J Cell Sci 128: 2269-2277.
Sabetian, S., M.S. Shamsir, and M. Abu Naser. (2014). Functional features and protein network of human sperm-egg interaction. Syst Biol Reprod Med 60: 329-337.
Short, S.M., A. Derrien, R.P. Narsimhan, J. Lawler, D.E. Ingber, and B.R. Zetter. (2005). Inhibition of endothelial cell migration by thrombospondin-1 type-1 repeats is mediated by beta1 integrins. J. Cell Biol. 168: 643-653.
Siegers, G.M. (2018). Integral Roles for Integrins in γδ T Cell Function. Front Immunol 9: 521.
Tran, T., K. Ens-Blackie, E.S. Rector, G.L. Stelmack, K.D. McNeill, G. Tarone, W.T. Gerthoffer, H. Unruh, and A.J. Halayko. (2007). Laminin-binding integrin alpha7 is required for contractile phenotype expression by human airway myocytes. Am J Respir Cell Mol Biol 37: 668-680.
Yeh, Y.C., H.H. Lin, and M.J. Tang. (2012). A tale of two collagen receptors, integrin β1 and discoidin domain receptor 1, in epithelial cell differentiation. Am. J. Physiol. Cell Physiol. 303: C1207-1217.
Zou, B., D. Wang, K. Xu, D.Y. Yuan, Z. Meng, and B. Zhang. (2019). Integrin α-5 as a potential biomarker of head and neck squamous cell carcinoma. Oncol Lett 18: 4048-4055.